1-((4-methylsulfonyl)phenyl)-3-trifluoromethyl-5-(4-fluorophenyl)pyrazole
Homo sapiens, Comparative Toxicogenomics Database, MeSH C090859

1-((4-methylsulfonyl)phenyl)-3-trifluoromethyl-5-(4-fluorophenyl)pyrazole results in increased expression of protein:
- TNFRSF10A, TNFRSF10B (PMID 15572759)
- ATF3 (PMID 15897233)

1-((4-methylsulfonyl)phenyl)-3-trifluoromethyl-5-(4-fluorophenyl)pyrazole results in decreased activity of protein:
- CYP19A1 (PMID 15964185)
- PTGS1 (PMID 9146894)
- PTGS2 (PMID 14633654)

1-((4-methylsulfonyl)phenyl)-3-trifluoromethyl-5-(4-fluorophenyl)pyrazole results in increased expression of mRNA:
- ATF3 (PMID 14633654)
- PAWR (PMID 10833474)

1-((4-methylsulfonyl)phenyl)-3-trifluoromethyl-5-(4-fluorophenyl)pyrazole results in decreased expression of mRNA:
- CYP19A1 (PMID 15964185)

Interactions in context:
- 1-((4-methylsulfonyl)phenyl)-3-trifluoromethyl-5-(4-fluorophenyl)pyrazole inhibits the reaction [IL1B results in increased chemical synthesis of 8-epi-prostaglandin F2alpha] (PMID 16529823)
- 1-((4-methylsulfonyl)phenyl)-3-trifluoromethyl-5-(4-fluorophenyl)pyrazole inhibits the reaction [IL1B results in increased chemical synthesis of Dinoprostone] (PMID 16529823)

Effects on cell and tissue processes:
- 1-((4-methylsulfonyl)phenyl)-3-trifluoromethyl-5-(4-fluorophenyl)pyrazole results in increased apoptotic process, in Lung, Cell Line, Tumor (PMID 15572759)
- 1-((4-methylsulfonyl)phenyl)-3-trifluoromethyl-5-(4-fluorophenyl)pyrazole results in increased apoptotic process, in Colon, Cell Line, Tumor (PMID 9443418)
- Dinoprostone inhibits the reaction [1-((4-methylsulfonyl)phenyl)-3-trifluoromethyl-5-(4-fluorophenyl)pyrazole results in increased apoptotic process], in Colon, Cell Line, Tumor (PMID 9443418)
- TNFRSF10B protein affects the reaction [1-((4-methylsulfonyl)phenyl)-3-trifluoromethyl-5-(4-fluorophenyl)pyrazole results in increased apoptotic process], in Lung, Cell Line, Tumor (PMID 15572759)
- 1-((4-methylsulfonyl)phenyl)-3-trifluoromethyl-5-(4-fluorophenyl)pyrazole results in decreased cell cycle, in Larynx, Cell Line, Tumor (PMID 16116973)
- 1-((4-methylsulfonyl)phenyl)-3-trifluoromethyl-5-(4-fluorophenyl)pyrazole results in decreased cell population proliferation, in Colon, Cell Line, Tumor (PMID 9443418)
- Dinoprostone inhibits the reaction [1-((4-methylsulfonyl)phenyl)-3-trifluoromethyl-5-(4-fluorophenyl)pyrazole results in decreased cell population proliferation], in Colon, Cell Line, Tumor (PMID 9443418)
